MNXR162740: Transport of Sphingomyelin (D18:1/16:1), Active Transport

Reaction: H(+) (MNXM1) [side 1] + ADP (MNXM40333) [side 1] + Sm (D18:1/16:1), Sphingomyelin (MNXM744889) [side 2] + phosphate (MNXM9) [side 1] = ATP (MNXM3) [side 1] + Sm (D18:1/16:1), Sphingomyelin (MNXM744889) [side 1] + H2O (WATER) [side 1]
Mass and charge balanced. Transport between compartments.
Compounds:
- H(+) (MNXM1; mnx:PROTON), H, charge 1, SMILES [H+]
- ADP (MNXM40333; chebi:456216), C10H12N5O10P2, charge -3, SMILES NC1=NC=NC2=C1N=CN2[C@@H]1O[C@H](COP(=O)([O-])OP(=O)([O-])[O-])[C@@H](O)[C@H]1O
- Sm (D18:1/16:1), Sphingomyelin (MNXM744889; biggM:sphmyln181161_hs), C39H78N2O6P, charge 1, SMILES CCCCCC/C=C/CCCCCCCC(=O)NC(COP(=O)(O)OCC[N+](C)(C)C)C(O)/C=C/CCCCCCCCCCCCC
- phosphate (MNXM9; chebi:43474), HO4P, charge -2, SMILES [H]OP(=O)([O-])[O-]
- ATP (MNXM3; chebi:30616), C10H12N5O13P3, charge -4, SMILES NC1=NC=NC2=C1N=CN2[C@@H]1O[C@H](COP(=O)([O-])OP(=O)([O-])OP(=O)([O-])[O-])[C@@H](O)[C@H]1O
- H2O (WATER; mnx:WATER), H2O, charge 0, SMILES [H]O[H]

The same reaction in each source database:
- BiGG SPHMYLN181161_hs_ATPt (Transport of Sphingomyelin (D18:1/16:1), Active Transport): ADP C10H12N5O10P2 [cytosol] + H+ [cytosol] + Phosphate [cytosol] + Sm (D18:1/16:1), Sphingomyelin [extracellular] = ATP C10H12N5O13P3 [cytosol] + H2O H2O [cytosol] + Sm (D18:1/16:1), Sphingomyelin [cytosol]
